Candidate Homo sapiens genes, from OCR of the figure and alias matching: NME2, CUX1

Caption: The proposal of the fragmentation pathway of the Cu(II) complex with compound 7.
Paper: Amino- and polyaminophthalazin-1(2H)-ones: synthesis, coordination properties, and biological activity. Zbigniew Malinowski, et al. Beilstein J Org Chem. 2021;17:558-568. PMC7934800, Scheme 3
Pathway figure: Proposal of the fragmentation pathway of the Cu(II) complex with compound 7
